Igfn1 mouse PMID:28665998
Organism: Mus musculus
Type: Gene Ontology causal activity model
Gene products: Igfn1

Activities:
1. activity of Igfn1 [PMID 28665998]
   is causally upstream of or within myoblast fusion [PMID 28665998]

2. activity of Igfn1 [PMID 28665998]
   is causally upstream of or within myoblast differentiation [PMID 28665998]

3. activity of Igfn1 [PMID 28665998]
   is causally upstream of or within myotube differentiation [PMID 28665998]